Momilactone A (cpd17998) in ModelSEED biochemistry

formula C20H26O3, charge 0; SMILES C=C[C@]1(C)CC[C@@H]2C(=C[C@H]3OC(=O)[C@@]4(C)C(=O)CC[C@@]2(C)[C@@H]34)C1; InChIKey MPHXYQVSOFGNEN-JGHPTVLTSA-N

Synonyms: 3-oxo-9beta-pimara-7,15-dien-19,6beta-olide; 6beta,18-epoxy-9beta-pimara-7,15-diene-3,18-dione; Momilacton A

KEGG C18015; MetaCyc CPD-7092; ChEBI 49191

Formed in:
- NAD + 3beta-Hydroxy-9beta-pimara-7,15-diene-19,6beta-olide <=> NADH + H+ + Momilactone A (rxn14153, EC 1.1.1.295)
- NADP + 3beta-Hydroxy-9beta-pimara-7,15-diene-19,6beta-olide <=> NADPH + H+ + Momilactone A (rxn14239, EC 1.1.1.295)
- 3beta-Hydroxy-9beta-pimara-7,15-diene-19,6beta-olide + NAD-P-OR-NOP <=> H+ + Momilactone A + NADH-P-OR-NOP (rxn25484, EC 1.1.1.295)